# Antidiabetic, alpha-glucosidase inhibitor
KEGG drug group DG01803

## Class
* Antidiabetic agent
* DG01663  alpha-Glucosidase inhibitor
* DG02044  Hypoglycemics

## Members
* D00216  Acarbose (JAN/USAN/INN)  <JP/US>
* D00625  Miglitol (JP18/USAN/INN)  <JP/US>
* D01665  Voglibose (JP18/USAN/INN)  <JP>
* D03342  Camiglibose (USAN)
* D09779  Emiglitate (JAN/INN)

## Comment
* ATC code: A10BF
